MNXR156131: Ectoine hydrolase

Reaction: N alpha AcetylL 2 4 diaminobutyrate (MNXM1092492) = L-ectoine (MNXM1101175) + H2O (WATER)
Not balanced or not checked.
Compounds:
- N alpha AcetylL 2 4 diaminobutyrate (MNXM1092492; biggM:aac24dab)
- L-ectoine (MNXM1101175; chebi:58515), C6H10N2O2, charge 0, SMILES CC1=[NH+][C@H](C(=O)[O-])CCN1
- H2O (WATER; mnx:WATER), H2O, charge 0, SMILES [H]O[H]

The same reaction in each source database:
- BiGG ECTOH (Ectoine hydrolase): N alpha AcetylL 2 4 diaminobutyrate = H2O H2O + L Ectoine
